A biochemical reaction

[Equation]
2-Aminobenzenesulfonate + Oxygen + NADH + H+ <=> 3-Sulfocatechol + Ammonia + NAD+

[Compounds]
* NAD+ (C00003, C21H28N7O14P2)
* NADH (C00004, C21H29N7O14P2)
* Oxygen (C00007, O2)
* Ammonia (C00014, NH3)
* H+ (C00080, H)
* 2-Aminobenzenesulfonate (C06333, C6H7NO3S)
* 3-Sulfocatechol (C06336, C6H6O5S)

[Substrate-product pairs]
* NAD+ / NADH (RC00001)
* 2-Aminobenzenesulfonate / 3-Sulfocatechol (RC00412)

[Pathways]
* Benzoate degradation (map00362)
* Microbial metabolism in diverse environments (map01120)

The reaction described above: 2-aminobenzenesulfonate,NADH:oxygen oxidoreductase (2,3-hydroxylating, ammonia-forming)
KEGG reaction R05156

[Enzymes]
* 2-aminobenzenesulfonate 2,3-dioxygenase (EC 1.14.12.14)

[Orthologs]
* 2-aminobenzenesulfonate 2,3-dioxygenase subunit alpha (absAa, K15766)
* 2-aminobenzenesulfonate 2,3-dioxygenase subunit beta (absAb, K15767)

[Cross-references]
* RHEA: 23471
